Complex: AIM2 inflammasome (CASP8)
Species: Homo sapiens
Database: CORUM
Description: AIM2 triggers PYCARD (ASC)-dependent, caspase-1-independent cell death upon Francisella infection or DNA delivery into the cytosol. Absence of caspase-1 switches AIM2/ASC-mediated death from pyroptosis to caspase-8-mediated apoptosis.
Synonyms: AIM2-CASP8-PYCARD complex; AIM2-ASC-CASP8 complex
Functions: pattern recognition receptor signaling pathway; cytosol; positive regulation of interleukin-1 beta production; defense response to bacterium; regulation of apoptotic process; innate immune response; regulation of inflammatory response; canonical inflammasome complex; cytokine precursor processing; response to dsDNA
Cell line: HEK293 cells
Purification: coimmunoprecipitation; fluorescence microscopy
Reference: PMID 22555457

Subunits (3):
- AIM2 (absent in melanoma 2): Interferon-inducible protein AIM2
- CASP8 (caspase 8): Caspase-8
- PYCARD (PYD and CARD domain containing): Apoptosis-associated speck-like protein containing a CARD
